Protein tyrosine
KEGG compound C00585
Also called: [Protein]-L-tyrosine

[Properties]
  Formula: C10H10N2O3R2

[Reactions]
  ATP + Protein tyrosine <=> ADP + Protein tyrosine phosphate (R02584, EC 2.7.10.1, 2.7.10.2)
  Protein tyrosine phosphate + H2O <=> Protein tyrosine + Orthophosphate (R02585, EC 3.1.3.48)
  3'-Phosphoadenylyl sulfate + Protein tyrosine <=> Adenosine 3',5'-bisphosphate + Protein tyrosine-O-sulfate (R02586, EC 2.8.2.20)

[Comment]
  Generic compound in reaction hierarchy

[Cross-references]
  PubChem: 3864
